AFG3L2 (Homo sapiens): relations recorded in Comparative Toxicogenomics Database
Gene-to-gene relations here were derived automatically, often by joining two papers through a shared chemical. They need not mean that one gene acts on the other.

AFG3L2 has its expression controlled by FGF2 [PMID 37664457]; INS [PMID 28628672].
AFG3L2 is affected by 2-methylcholine [PMID 21179406]; 3-isobutyl-1-methyl-7H-xanthine [PMID 28628672]; 4,4'-sulfonyldiphenol [PMID 34186270]; Bisphenol B [PMID 34186270]; Resveratrol [PMID 23557933]; all-trans-retinoic acid [PMID 33167477]; atrazine [PMID 22378314]; bisphenol A [PMID 28628672, 34186270, 37567409]; bisphenol F [PMID 28628672]; dexamethasone [PMID 28628672]; doxorubicin [PMID 29803840]; hydralazine [PMID 17183730]; indometacin [PMID 28628672]; ivermectin [PMID 32959892]; paracetamol [PMID 25704631, 26690555]; trichostatin A [PMID 24935251]; valproic acid [PMID 17183730, 25979313].